landiolol
Homo sapiens, Comparative Toxicogenomics Database, MeSH C077049

Effects on cell and tissue processes:
- landiolol results in decreased regulation of heart rate, in Heart (PMID 15160669, 19175021)
